Ligand: ML364
Type: synthetic organic

Targets:
- CoV Papain-like protease (inhibitor, inhibition; sars-cov-2; PMID 38055802)
- ubiquitin specific peptidase 2 [USP2] (inhibitor, inhibition; pKd 5.3; human; PMID 38055802)
- ubiquitin specific peptidase 2 [USP2] (inhibitor, inhibition; pIC50 6.0; human; PMID 38055802)